thyroid hormone biosynthesis

Source: MetaCyc pathway diagram

Identifier: PWY-6241

Processes:
1. iodide + hydrogen peroxide + H+ + a [thyroglobulin]-L-tyrosine => a [thyroglobulin]-3-iodotyrosine + 2 H2O
   catalysed by: TPO
2. H+ + hydrogen peroxide + a [thyroglobulin]-3-iodotyrosine + iodide => a [thyroglobulin]-3,5-diiodotyrosine + 2 H2O
   catalysed by: TPO (needs or is activated by heme b) (inhibited by thiourea, 3-amino-1,2,4-triazole, hydrogen cyanide, 4-aminobenzoate, L-ascorbate, thiocyanate, 2-thiouracil, resorcinol, azide, N-ethylmaleimide, iodoacetate, sulfathiazole, methimazole, phloroglucinol, glutathione, p-chloromercuribenzoate)
3. a [thyroglobulin]-3,5-diiodotyrosine + hydrogen peroxide + a [thyroglobulin]-3-iodotyrosine => a [thyroglobulin]-aminoacrylate + a [thyroglobulin]-triiodothyronine + 2 H2O
   catalysed by: TPO
4. a [thyroglobulin]-triiodothyronine + H2O => [unspecified degradation products] + 3,5,3'-triiodo-L-thyronine
   catalysed by: MEP [lysosome]; cathepsin D (inhibited by pepstatin A); cathepsin K; cathepsin B
5. hydrogen peroxide + 2 a [thyroglobulin]-3,5-diiodotyrosine => 2 H2O + a [thyroglobulin]-aminoacrylate + a [thyroglobulin]-L-thyroxine
   catalysed by: TPO
6. H2O + a [thyroglobulin]-L-thyroxine => [unspecified degradation products] + L-thyroxine
   catalysed by: MEP [lysosome]; cathepsin B; cathepsin K
